calendate biosynthesis

Organisms with evidence: Calendula officinalis
Source: MetaCyc

Steps:
1. a [glycerolipid]-linoleate + oxygen + a reduced unknown electron carrier => a [glycerolipid]-calendate + 2 H2O + an oxidized unknown electron carrier (EC 1.14.19.14; RXN-8411)
   enzyme: linoleoyl-[lipid] 9-conjugase, gene not recorded (protein Δ9 acyl-lipid conjugase)
   enzyme: linoleoyl-[lipid] 9-conjugase [Calendula officinalis], encoded by FADX-2, FADX-1

Genes (2): FADX-2, FADX-1

Identifier: PWY-5373
Synonyms: calendic acid biosynthesis
Pathway class: Conjugated Fatty Acid Biosynthesis
Expected taxonomic range: Magnoliopsida
Expected taxonomic range: Magnoliopsida
References: PMID 11067856, 11161042, 12383261

Summary:
Seed oils of a few plant species are enriched in conjugated fatty aids, fatty acids containing conjugated or non-methylene-interrupted double bonds. These conjugated double bonds are introduced by "conjugases", divergent forms of FAD2 (oleic acid desaturase). Conjugases modify an existing double bond to produce the conjugated double bonds with or without introducing a new double bond. They use fatty acids bound to phosphatidylcholine as substrates, as has been shown for FAD2 enzymes. Because conjugated double bonds have high rates of oxidation, seed oils rich in conjugated double bonds are used commercially as drying agents in paints and varnishes.

Calendic acid (18:3Δ8trans,10trans,12cis) is a conjugated form of linolenic acid (18:3Δcis9,cis12,cis15). It is a major fatty acid component of the seed oil of Calendula officinalis, accounting for 50-60% (w/w) of the seed oil. Calendic acid is derived from linoleic acid (18:2Δcis9,cis12) by a fatty acid conjugase which converts a cis Δ9 double bond into a conjugated trans-trans double bond system.
